Pathway: tetrahydrobiopterin biosynthesis
Organism: Leishmania major

Class: Cofactor biosynthesis

Sub-pathway: tetrahydrobiopterin from biopterin
Step 1 of 1: Pteridine reductase 1, gene PTR1, UniProt Q01782, EC 1.5.1.33
  (6R)-L-erythro-5,6,7,8-tetrahydrobiopterin + 2 NADP(+) = L-erythro-biopterin + 2 NADPH + 2 H(+) [RHEA:19509]
  Function: Exhibits a NADPH-dependent biopterin reductase activity. Has good activity with folate and significant activity with dihydrofolate and dihydrobiopterin, but not with quinonoid dihydrobiopterin. Confers resistance to methotrexate (MTX).
  Evidence for the pathway: experimental (PMID:9521731)
